hsa-miR-876-3p
Homo sapiens, DIANA-TarBase

Experimentally supported targets (94):
- SND1 (staphylococcal nuclease and tudor domain containing 1)
- H2AC12 (H2A clustered histone 12)
- YWHAE (tyrosine 3-monooxygenase/tryptophan 5-monooxygenase activation protein epsilon)
- WBP11 (WW domain binding protein 11)
- NAV2 (neuron navigator 2)
- YBX3 (Y-box binding protein 3)
- ACTN4 (actinin alpha 4)
- GAPDH (glyceraldehyde-3-phosphate dehydrogenase)
- TRIP12 (thyroid hormone receptor interactor 12)
- USP22 (ubiquitin specific peptidase 22)
- MME (membrane metalloendopeptidase)
- PARP1 (poly(ADP-ribose) polymerase 1)
- TWSG1 (twisted gastrulation BMP signaling modulator 1)
- TM4SF1 (transmembrane 4 L six family member 1)
- EIF3L (eukaryotic translation initiation factor 3 subunit L)
- WNK1 (WNK lysine deficient protein kinase 1)
- CITED2 (Cbp/p300 interacting transactivator with ED-rich tail 2)
- ARHGAP35 (Rho GTPase activating protein 35)
- SP1 (Sp1 transcription factor)
- ACTB (actin beta)
- PCDHGC3 (protocadherin gamma subfamily C, 3)
- IGF2R (insulin like growth factor 2 receptor)
- ZNF518B (zinc finger protein 518B)
- NOTCH2 (notch receptor 2)
- HMGA2 (high mobility group AT-hook 2)
- PHLDB2 (pleckstrin homology like domain family B member 2)
- VGLL3 (vestigial like family member 3)
- MGRN1 (mahogunin ring finger 1)
- GTF2A1 (general transcription factor IIA subunit 1)
- MAGED1 (MAGE family member D1)
- GORASP2 (golgi reassembly stacking protein 2)
- FMC1-LUC7L2 (FMC1-LUC7L2 readthrough)
- ATXN3 (ataxin 3)
- CDH4 (cadherin 4)
- BRMS1L (BRMS1 like transcriptional repressor)
- AVL9 (AVL9 cell migration associated)
- CTNNB1 (catenin beta 1)
- INHBA (inhibin subunit beta A)
- NDUFAF3 (NADH:ubiquinone oxidoreductase complex assembly factor 3)
- EMD (emerin)
- PTPRF (protein tyrosine phosphatase receptor type F)
- PCBP2 (poly(rC) binding protein 2)
- MARCKSL1 (MARCKS like 1)
- NTN4 (netrin 4)
- STX16 (syntaxin 16)
- DYNLRB1 (dynein light chain roadblock-type 1)
- RRM1 (ribonucleotide reductase catalytic subunit M1)
- KDM6B (lysine demethylase 6B)
- APP (amyloid beta precursor protein)
- JUN (Jun proto-oncogene, AP-1 transcription factor subunit)
- HIVEP2 (HIVEP zinc finger 2)
- ACTG1 (actin gamma 1)
- XPO1 (exportin 1)
- EIF4G1 (eukaryotic translation initiation factor 4 gamma 1)
- PSMD7 (proteasome 26S subunit, non-ATPase 7)
- RETREG3 (reticulophagy regulator family member 3)
- CCND1 (cyclin D1)
- UBAP2L (ubiquitin associated protein 2 like)
- HCFC1 (host cell factor C1)
- COL8A1 (collagen type VIII alpha 1 chain)
- ATIC (5-aminoimidazole-4-carboxamide ribonucleotide formyltransferase/IMP cyclohydrolase)
- CCN2 (cellular communication network factor 2)
- PGAP6 (post-GPI attachment to proteins 6)
- LUM (lumican)
- CLIC4 (CLIC family member 4)
- PRRC2A (proline rich coiled-coil 2A)
- TPP1 (tripeptidyl peptidase 1)
- DRAM1 (DNA damage regulated autophagy modulator 1)
- SGK1 (serum/glucocorticoid regulated kinase 1)
- ZNF281 (zinc finger protein 281)
- ZNF217 (zinc finger protein 217)
- BTG1 (BTG anti-proliferation factor 1)
- THRAP3 (thyroid hormone receptor associated protein 3)
- H2AC8 (H2A clustered histone 8)
- TUBB4B (tubulin beta 4B class IVb)
- XRN2 (5'-3' exoribonuclease 2)
- MLLT1 (MLLT1 super elongation complex subunit)
- PHC2 (polyhomeotic homolog 2)
- ZNFX1 (zinc finger NFX1-type containing 1)
- CRIM1 (cysteine rich transmembrane BMP regulator 1)
- SLC39A10 (solute carrier family 39 member 10)
- PREX1 (phosphatidylinositol-3,4,5-trisphosphate dependent Rac exchange factor 1)
- DYRK3 (dual specificity tyrosine phosphorylation regulated kinase 3)
- NT5E (5'-nucleotidase ecto)
- EZH1 (enhancer of zeste 1 polycomb repressive complex 2 subunit)
- TPX2 (TPX2 microtubule nucleation factor)
- DLG1 (discs large MAGUK scaffold protein 1)
- AHNAK (AHNAK nucleoprotein)
- NIBAN2 (niban apoptosis regulator 2)
- MANEA (mannosidase endo-alpha)
- ZFP36 (ZFP36 zinc finger CCCH-type)
- SECISBP2L (SECIS binding protein 2 like)
- TLN1 (talin 1)
- GLUL (glutamate-ammonia ligase)
